MNXR160512: Formation of Pentadecanoyl Thanolamide (C15:0)

Reaction: Phosphatidic acid (homo sapiens) + Pentadecanoyl-EA = LysoPE(0:0/15:0) + H2O
Not balanced or not checked.
Compounds:
- Phosphatidic acid (homo sapiens) (MNXM1107824; biggM:pa_hs), C5H5O8P*2, charge -2, SMILES [*]C(=O)OCC(COP(=O)([O-])[O-])OC([*])=O
- Pentadecanoyl-EA (MNXM73153; chebi:165589), C17H35NO2, charge 0, SMILES CCCCCCCCCCCCCCC(=O)NCCO
- LysoPE(0:0/15:0) (MNXM60776; chebi:168421), C20H42NO7P, charge 0, SMILES CCCCCCCCCCCCCCC(=O)O[C@H](CO)COP(=O)(O)OCCN
- H2O (WATER; mnx:WATER), H2O, charge 0, SMILES [H]O[H]

The same reaction in each source database:
- BiGG PENDECAETH (Formation of Pentadecanoyl Thanolamide (C15:0)): Phosphatidic acid (homo sapiens) + Pentadecanoyl Thanolamide (C15:0) = H2O H2O + 1-Pentadecanoylglycerophosphoethanolamine (C15:0 Pe)
